Curated chemical-gene interactions, Comparative Toxicogenomics Database (part 3 of 37)
Organism: Rattus norvegicus

- Zkscan1, Zkscan2, Zkscan7, Zkscan8, Zmat2, Zmat4, Zmynd12, Zmynd15, Zfp709, ZNF141, ZNF160, Zfp174, ZNF175, ZNF189, ZNF205, ZNF212, Zfp217, Zfp612, ZNF236, Zfp248, Zfp647, Zfp251, ZNF274, ZNF280D, Zfp287, Zfp296, ZNF316, ZNF329, Zfp354c, Zfp382, Zfp384, ZNF385A, ZNF385B, Zfp385d, Zfp414, Zfp418, Zfp423, ZNF426, ZNF43, ZNF438, Zfp444, ZNF45, ZNF474, Zfp483, Zfp488, ZNF490, Zfp507, Zfp516, ZNF518B, Zfp536, Zfp74, Zfp574, Zfp597, Zfp608, Zfp609, Zfp646, Zfp652, ZNF653, Zfp667, Zfp672, Zfp691, Zfp697, Zfp703, Zfp710, Zfp711, Znf740, Zfp51l1, ZNF827, Zfp839, ZNF878, ZNG1B, Znhit6, Znrd1as1, Znrf3, Znrf4, Zp1, Zp2, Zp3r, Zp4, Zpld1, Zpr1, Zranb3, Zscan10, Zscan25, Zscan26, ZSCAN5C, Zswim2, Zswim6, Zswim9, Zwilch, Zxdc, Zyg11a, Zzz3 (PMID 25181051)
- 4933416E14Rikl, 6430548M08Rikl, 9330159F19Rikl, Aaas, Aacs, Aak1, Abca13, Abca17, Abca2, Abca4, Abca7, Abcb6, Abcc3, Abcc5, Abcg3l4, Abcg4, Abhd14a, Abhd3, Abl2, Abracl, Acaa2, Acad10, Acadvl, Acat2, Acbd5, Accs, Acly, Acot13, Acp2, Acsbg1, Acsf2, Acsl3, Acsl4, Ada, Adam10, Adam12, Adam15, Adam23, Adamts17, Adamts18, Adck2, Adcy5, Add3, Adgra2, Adgra3, Adgrb1, Adgrf5, Adgrg2, Adgrl3, Adh5, Adi1, Adissp, Adora2b, Adtrp, Aebp1, Afap1l2, Afg3l2, Agap1, Agbl3, Agk, Agl, Ago1, Ago4, Agpat3, Agpat4, Agps, Agtpbp1, Agtr1a, Ahcyl2, Ahi1, Ahnak, Aida, Aifm1, Aig1, Ak1, Ak7, Akap5, Akr1b15, Akr1c12, Akr7a3, Alas2, Alcam, Aldh16a1, Aldh2, Aldh7a1, Aldh9a1, Alg12, Alg14, Aloxe3, Ampd3, Amy1, Amz1, Anapc4, Angel1, Angel2, Angpt1, Angpt4, Angptl2, Anks1a, Anks4b, Anks6, Anln, Ano6, Anp32a, Anxa2, Anxa5, Anxa8, Aoc3, Ap3b2, Ap3d1, Ap5s1, Apaf1, Apeg3, Apeh, Aph1b, Apip, Aplf, Aplp2, Apoe, Apol3l1, Arap2, Arb2a, Arg1, Arhgap22, Arhgap28, Arhgap32, Arhgap42, Arhgap5, Arhgef1, Arhgef11, Arhgef2, Arhgef25, Arhgef40, Arid5a, Arl6ip1, Arl6ip5, Armc3, Armcx1, Armcx6, Armh4, Arpc1b, Arpin, Arrdc3, Arsa, Art3, Artn, Ascc1, Ascc3, Ash2l, Asl (PMID 30816183)
- Aspg, Asph, Ass1, Atf6b, Atg10, Atg16l2, Atg2a, Atg2b, Atg4c, Atg4d, Atic, Atl1, Atp12a, Atp13a1, Atp1a1, Atp1a3, Atp1b1, Atp1b2, Atp2a2, Atp2b3, Atp4a, Atp5f1b, Atp5f1c, Atp5po, Atp6v0a1, Atp6v0b, Atp8b1, Atp9b, Atr, Atrnl1, Auts2, B3galt4, Babam2, Bacc1, Bach2, Bag1, Bag3, Baiap2l1, Bak1, Bambi, Baz1b, Bbof1, Bbs1, Bbs4, Bbs5, Bbx, Bcat2, Bcl2l2, Bcl6, Bdh1, Bdh2, Bet1, Bgn, Bhlha15, Bicc1, Bltp3b, Bmp6, Bnip3, Bola3, Bpifb1, Braf, Brcc3, Bricd5, Brinp3, Brme1, Bscl2, Bst2, Btd, C10h16orf89, C12h12orf43, C13h1orf115, C13h1orf21, C14h5orf52, C15h8orf58, C1h15orf40, C1qtnf1, C1r, C1rl, C2h4orf46, C4bpb, C4h2orf42, C5h1orf50, C7h22orf23, Prmt2ip, Ca13, Ca4, Cables2, Cacna1b, Cacna1h, Cacnb1, Cacng3, Cadm1, Cage1, Calca, Calcoco1, Cald1, Calr, Camk1d, Camk1g, Camta2, Capn1, Capn2, Capns2, Caprin1, Caprin2, Capza1, Carnmt1, Caskin1, Caskin2, Casp6, Casr, Cast, Castor1, Catsper2, Cav2, Cavin1, Cbx6, Cbx7, Cc2d1a, Cc2d2a, Ccdc134, Ccdc149, Ccdc167, Ccdc181, Ccdc50, Ccdc90b, Ccer2, Ccl2, Ccl24, Ccl27, Ccl7, Ccm2l, Ccne1, Ccng1, Ccni, Ccnl2, Ccrl2, Ccs, Cd302, Cd320, Cd47, Cd63, Cd68, Cd70, Cd81, Cd82, Cd93, Cdc14a, Cdc42bpa, Cdc42ep1 (PMID 30816183)
- Cdc42ep5, Cdc45, Cdca7, Cdca7l, Cdh24, Cdhr4, Cdk10, Cdk18, Cdk2, Cdk5rap1, Cdk5rap2, Cdk5rap3, Cdkl2, Cdkn2b, Cds1, Celf2, Cep120, Cep131, Cep15, Cep295nl, Cep72, Cep83, Cers2, Cers6, Ces1a, Cfap43, Cfb, Cfdp1, Chac2, Chaf1b, Chchd10, Chd7, Chi3l1, Chid1, Chordc1, Chpt1, Chrm1, Ciao1, Ciao3, Ciart, Cib2, Cilp2, Cimip2c, Cisd3, Ckap4, Cklf, Clcf1, Cldn23, Cldn5, Clec14a, Clic4, Clic5, Clk3, Clmp, Clu, Cmc1, Cmip, Cndp2, Cnnm1, Cnot10, Cntnap1, Cntnap2, Cntnap5a, Coa4, Coa5, Cog1, Cog4, Cog7, Col12a1, Col16a1, Col18a1, Col1a1, Col25a1, Col4a3, Col4a4, Col4a6, Col5a1, Col5a2, Col6a1, Col6a2, Col6a4, Col9a3, Colec12, Commd10, Copg1, Coq8a, Coq9, Coro1b, Cox4i1, Cox4i2, Cp, Cpa2, Cpd, Cplane1, Cpm, Cpne2, Cpsf1, Cpt1b, Cpt1c, Cptp, Cpz, Cr1l, Creb3, Creb3l2, Creld1, Creld2, Crot, Cryl1, Crym, Cse1l, Csf1, Cspg5, Cst3, Cstf2, Ctbs, Ctc1, Ctla2a, Ctnna1, Ctnnbl1, Ctnnd1, Ctrb1, Ctrc, Ctsb, Ctsc, Ctsk, Ctsl, Ctxn2, Cul9, Cx3cr1, Cxcl16, Cxxc1, Cyb561, Cyba, Cyfip1, Cyp20a1, Cyp2d4, Cyp2j4, Cyp2r1, Cyp2t1, Cyp4f1, Cyp4f17, Cyp4f5, Cyp51, Cytl1, Daam2, Dab2, Dagla, Dalrd3, Dars1, Dars2 (PMID 30816183)
- Dbt, Dcaf12l1, Dcaf17, Dcakd, Dcbld2, Dclk1, Dcn, Dcp1a, Dcps, Dctd, Ddn, Ddost, Ddr2, Ddt, Ddx20, Ddx23, Ddx51, Ddx59, Decr1, Decr2, Dennd2d, Dennd5a, Dgat1, Dgka, Dgkq, Dgkz, Dguok, Dhfr, Dhx29, Dhx58, Dip2c, Dis3l, Disc1, Disp1, Dkk2, Dlc1, Dlst, Dmac2l, Dnaaf3, Dnah2, Dnai1, Dnajb14, Dnajb2, Dnajc10, Dnajc14, Dnajc21, Dnase1l1, Dnase2, Dnlz, Dnm3, Dnpep, Dnttip2, Doc2b, Dock11, Dolk, Dop1b, Dpp3, Dpy19l3, Dpysl2, Dqx1, Dram2, Drgx, Dsc2, Dscaml1, Dtd1, Dtwd1, Dus2, Dusp10, Dusp11, Dusp22, Dusp3, Dxo, Dync1i2, Dync2h1, Dync2i1, Dync2li1, Dynll2, E4f1, Eaf1, Ebi3, Ebp, Echdc2, Echdc3, Echs1, Ecm1, Edil3, Edn1, Ednrb, Eef1akmt1, Eef1d, Eefsec, Efhd2, Efr3a, Efs, Eftud2, Egfr, Ehmt2, Eif2a, Eif2ak4, Eif2b5, Eif2d, Eif4e3, Elac2, Elavl4, Elk1, Eln, Elovl6, Elp4, Emilin1, Emp1, Emp3, Endog, Eno1, Eno4, Enpp4, Enpp5, Entpd2, Entrep3, Eola1, Epas1, Epb41l1, Epb41l3, Epdr1, Epha5, Ephb4, Ephx1, Epm2aip1, Epn1, Eppin, Eprs1, Eps15, Eps8l1, Eps8l2, Eras, Erich1, Erich4, Ermp1, Esrrb, Esyt1, Etfb, Etfbkmt, Evi2b, Exoc1, Exoc6b, Exoc7, Exosc8, Extl1, Fa2h, Fabp7, Faf1 (PMID 30816183)
- Fahd1, Fam114a2, Fam120b, Fam169a, Fam20a, Fam227b, Fam241a, Fam3a, Fam50a, Fam89a, Fam98c, Fancl, Farsa, Farsb, Fastk, Fbh1, Fbxl21, Fbxl22, Fbxl8, Fbxo27, Fbxo32, Fbxo44, Fbxw9, Fcgr2a, Fcgrt, Fcna, Fdft1, Fdx1, Fermt2, Fermt3, Fgd3, Fgd5, Fgfrl1, Fibp, Fignl1, Fkbp1a, Fkbp7, Flii, Flna, Flnb, Flot1, Fn1, Fnbp1, Fndc3a, Fndc3b, Focad, Foxc2, Foxk1, Foxk2, Foxp2, Frrs1l, Frzb, Fsd1, Fstl1, Fth1, Ftsj1, Fubp1, Fuca1, Fuca2, Fundc2, Fut4, Fut8, Fxn, Fxyd5, G4, Gabbr1, Gadd45a, Gadd45b, Galm, Galnt11, Galnt15, Galt, Ganab, Gapdh, Gart, Gatb, Gatc, Gatm, Gbf1, Gbp2, Gcc2, Gcdh, Gda, Gdap1, Gfap, Gfra4, Ggct, Ggcx, Ggh, Ggta1, Ghr, Gja1, Gjb2, Glg1, Gli2, Glod5, Gls, Gls2, Glt8d1, Gltp, Glud1, Gm2a, Gmppb, Gmpr2, Gng4, Gnpda2, Gnptab, Golgb1, Gpatch11, Gpc6, Gpd1, Gpd1l, Gpd2, Gpi, Gpm6b, Gpr108, Gpr176, Gpr21, Gpr75, Gpr83, Gprasp2, Gprasp3, Gprc5b, Gramd2b, Grhpr, Grid2ip, Grik1, Grin2a, Grip2, Gripap1, Grk5, Grm4, Grwd1, Gsap, Gsg1l, Gsn, Gstp1, Gstt2, Gtf2e1, Gucy1a1, Guf1, Guk1, Gxylt1, Gypc, Hacd3, Hacl1, Hat1, Haus8, Havcr2, Hax1, Hba-a1 (PMID 30816183)
- Hbb-b1, Hbp1, Hcfc1r1, Hck, Hcrtr1, Hdac1, Hdac11, Hebp1, Hectd3, Hecw2, Herc2, Herc3, Herc4, Hexa, Hey2, Hgsnat, Hhip, Hic1, Hic2, Hid1, Hint3, Hip1, Hirip3, Hk2, Hm13, Hmces, Hmg20b, Hmgcll1, Hmgcr, Hnf1b, Hnrnpu, Hoga1, Hopx, Hp, Hpcal4, Hps6, Hpse, Hpx, Hs3st3a1, Hs3st6, Hscb, Hsd11b1, Hsd17b11, Hsd17b4, Hsf1, Hsp90b1, Hspa4l, Hspa5, Hspa8, Hspb1, Hspb6, Hspd1, Htra3, Iah1, Icam1, Icam5, Icoslg, Idi1, Idnk, Idua, Ier3, Iffo1, Ifi30, Ifi35, Ifnlr1, Ift122, Ift172, Ift56, Ift70b, Ift81, Igfbp2, Igfbp4, Il33, Il4r, Il6st, Ilkap, Hacl2, Imp4, Inca1, Inhbb, Inka1, Inpp5b, Insig1, Insr, Insrr, Ints11, Ipo4, Ipo7, Ipo9, Drc11l, Iqgap1, Iqsec1, Iqsec2, Irf6, Irs1, Irx6, Islr, Isyna1, Itga3, Itga5, Itga8, Itgb1bp1, Itgb4, Itih3, Itm2b, Itpr2, Itpripl2, Itsn1, Ivd, Jak1, Jam2, Jazf1, Jcad, Jup, Kank1, Kbtbd3, Kcnab1, Kcnt1, Kcnt2, Kcp, Kctd1, Kctd12, Kctd13, Kctd14, Kdelr2, Kdm4b, Kdr, Khdrbs1, Khdrbs3, Kiaa0319, Kiaa1614, Kiaa1958, Kif11, Kif13a, Kif1b, Kif1c, Kifap3, Kifbp, Kifc2, Kirrel2, Kiz, Klc4, Klf10, Klf11, Klf9, Klhdc1, Klhl2, Klhl3, Klhl5, Kmt5c (PMID 30816183)
- Kpna6, Krcc1, Kxd1, Kyat3, Lama2, Lamb2, Lamc1, Lamc2, Lamp2, Lamp5, Lap3, Lars1, Lasp1, Lats2, Layn, Lca5, Lcmt2, Ldaf1, Ldha, Ldhb, Ldlr, Ldlrad3, Ldlrap1, Leng8, Lep, Lgals1, Lgals5, Lgals8, Lgi2, Lgi3, Lgr6, Lhfpl2, Lias, Lifr, Lig1, Lima1, Lime1, Lipa, Liph, Lman2l, Lmf2, Lmo2, Lonp1, Lonp2, Lox, Loxl2, Lpar6, Lpcat3, Lrfn5, Lrmda, Lrp11, Lrpprc, Lrrc17, Lrrc20, Lrrc23, Lrrc51, Lrrc71, Lrrk1, Lrwd1, Lsp1, Lsr, Ltb, Ltb4r2, Ltbr, Lurap1, Lxn, Ly75, Lypd2, Lyrm2, Lysmd1, Mafk, Maged2, Magee1, Man1a1, Man2a1, Man2b1, Man2b2, Man2c1, Manba, Map1a, Map1lc3a, Map2k1, Map3k14, Map3k20, Map3k3, Map3k8, Map4, Map6, Map7, Map7d2, Mapk15, Mapk1ip1, Mapk3, Mapk8ip3, Marchf8, Marf1, Mars1, Mas1, Masp1, Mast2, Mast3, Mavs, Mbd2, Mbd4, Mbd6, Mboat4, Mboat7, Mccc1, Mcm4, Mcph1, Mcpt1l1, Mdc1, Me1, Mea1, Meak7, Med12l, Med24, Mef2a, Mei1, Metap2, Mettl17, Mettl23, Mettl3, Mex3d, Mfge8, Slc75a1, Mfsd11, Slc33a2, Mgst3, Mib2, Mical3, Micall2, Micu1, Mid1ip1, Mif4gd, Miga1, Miip, Mindy1, Mink1, Mis18bp1, Misp, Mknk1, Mlec, Mlh3, Mmaa, Mmachc, Mme, Mmgt2, Mmp11, Mmp15 (PMID 30816183)
- Mms19, Mocs1, Mocs2, Mon2, Moxd1, Mpc1, Mpdu1, Mpdz, Mpg, Mpig6b, Mplkip, Mpv17, Mpzl2, Mre11, Mrpl13, Mrpl4, Mrpl42, Mrpl55, Mrpl57, Mrps16, Mrps18a, Mrps21, Mrps23, Mrps27, Mrps7, Mrs2, Msantd2, Msh3, Msx1, Mtfmt, Mtif2, Mvd, Mvk, Myadm, Mybph, Myl9, Mylip, Mylk, Myo1b, Myo1c, Myo5a, Myo9a, Myo9b, Myof, Mzf1, Naa10, Naa38, Nacad, Nacc2, Nadk, Naga, Nagk, Nampt, Nap1l3, Narf, Nasp, Nbeal2, Ncan, Nceh1, Ncf1, Nckap1, Ncln, Ncoa1, Ndp, Ndrg2, Ndufa10l1, Ndufa13, Ndufa2, Ndufaf7, Ndufb10, Ndufc2, Ndufs1, Ndufs2, Ndufs6, Ndufs8, Necab2, Nectin2, Nedd4, Neil2, Nek1, Nek3, Nek4, Nek5, Nenf, Neu1, Neu2, Nfatc3, Nfkb2, Nfkbib, Nfu1, Nicn1, Nid2, Nktr, Nlrc4, Nlrp1a, Nme4, Nme7, Nmral1, Nmrk1, Nnmt, Nnt, Nol4, Nol9, Nop10, Nos3, Noxa1, Npepps, Nphp1, Nphp4, Npl, Npr1, Nprl3, Nr3c2, Nrbp2, Nrcam, Nrg4, Nrip3, Nrxn3, Nsdhl, Nsmce3, Nsun3, Nt5dc2, Ntn3, Ntrk2, Ntrk3, Nucb1, Nucb2, Nudc, Nudt18, Nudt21, Nudt5, Nudt8, Numa1, Nup107, Nup188, Nus1, Nxf1, Nyap2, Oasl, Ocel1, Ocrl, Odad3, Oga, Ogdhl, Ogfod3, Ogg1, Olfml3, Olr1, Omg, Oplah (PMID 30816183)
- Or2y1g, Os9, Osbpl2, Osbpl9, Osgin1, Ostc, Ostf1, Oxsm, P2rx4, P2ry10b, P3h4, Pabpc1l2a, Pabpn1, Pacs1, Pacsin1, Pagr1, Paics, Palm2akap2, Palb2, Pald1, Paox, Pappa2, Paqr8, Parp12, Parp14, Parp2, Parp8, Parp9, Patj, Pcca, Pcdh17, Pcdha10, Pcdha5, Pcdha7, Pcdha9, Pcdhac1, Pcdhga8, Pcdhga9, Pcdhgc3, Pcgf5, Pcgf6, Pcnx3, Pcolce, Pcsk1n, Pcsk4, Pcsk6, Pcsk7, Pctp, Pdcd11, Pdcd6ip, Pde11a, Pde12, Pde2a, Pde8b, Pdia4, Pdia5, Pdia6, Pdp2, Pdpn, Pds5a, Pds5b, Pdxdc1, Pdzd2, Pecam1, Pecr, Peli3, Pelp1, Pepd, Perp, Pex2, Pex7, Pfas, Pfkfb1, Pfkfb2, Pfkl, Pfkm, Pfkp, Pfn1, Pgap1, Pgap2, Pgk1, Pgm2l1, Pgm5, Phactr1, Pheta2, Phf10, Phkb, Phyh, Phyhd1, Phyhip, Pi4ka, Pierce2, Piga, Pigh, Pigk, Pigl, Pigp, Pigq, Pigy, Pim2, Pip4p2, Pitpnm1, Pitrm1, Pkn1, Pkp2, Pla2g4b, Pla2g6, Plagl1, Plat, Plcg1, Plch1, Pld3, Plec, Plekhb1, Plekhg2, Plgrkt, Pllp, Plod1, Plod3, Plpp1, Plpp2, Plpp3, Plpp6, Plppr1, Plscr3, Plxna1, Pmp22, Pms2, Pmvk, Pnisr, Pnma8b, Pnp, Pnpla6, Pnpla7, Pnpo, Pola1, Poldip2, Pole3, Pole4, Poli, Polr1d, Polr2a, Polr2b, Polr2e, Pomgnt1, Pomk, Pomt1, Pon2, Pop5, Pop7 (PMID 30816183)
- Popdc2, Por, Ppa1, Ppa2, Ppib, Ppil2, Ppip5k1, Ppl, Ppm1f, Ppm1l, Ppm1m, Ppm1n, Ppp1r12c, Ppp1r14c, Ppp1r3b, Ppp1r3c, Ppp1r3d, Ppp1r9a, Ppp2r5a, Ppp6r2, Pramef8, Prdx4, Prep, Prepl, Prex1, Prim2, Prkaca, Prkag1, Prkar1b, Prkcb, Prkcd, Prkd3, Prkdc, Prlhr, Prmt2, Prmt5, Prmt8, Prorsd1, Proser1, Prpf40b, Prpf4b, Prrc2a, Prrg1, Prss35, Prss53, Prxl2a, Psap, Psd, Psd4, Psmc3, Psmc3ip, Psme2, Psmg2, Psph, Ptges3l1, Ptgr2, Pth1r, Ptk2b, Ptpn6, Ptpra, Ptprh, Ptprj, Ptprk, Ptprn2, Ptpru, Ptprv, Ptx3, Pum3, Pus7, Pxdn, Pxk, Pxmp2, Pycr1, Pygl, Pyroxd1, Qki, Qrsl1, R3hdm1, Rab13, Rab15, Rab23, Rab2b, Rab32, Rab3gap2, Rab5if, Rab7b, Rabggtb, Rack1, Raet1l, Ramac, Ranbp1, Rap1b, Rap1gap, Rapgef2, Rapgef3, Rarres2, Rars2, Rasa3, Rasgrf1, Rasip1, Rb1, Rbbp9, Rbis, Rbks, Rbm10, Rbm14, Rbm26, Rbm43, Rbm46, Rbm8a, Rbmxl1, Rcan3, Rcn1, Rcn2, Rdh11, Rdm1, Reck, Reep4, Reep5, Reep6, Resf1, Resp18, Rexo2, Rexo4, Rexo5, Rftn1, Rfx1, Rfxank, Rgcc, RGD1559747, Rgl1, Rgl2, Rgs12, Rhbdd2, Rhd, Rhod, Rhoq, Rhot2, Ric8a, Rin2, Rint1, Riox2, Ripk3, Rnaseh2a, Rnasel, Rnaset2, Rnf10, Rnf111, Rnf123, Rnf139 (PMID 30816183)
- Rnf14, Rnf167, Rnf227, Rnf25, Rnf6, Rnh1, Rnpc3, Ro60, Rogdi, Rpa3, Rpain, Rph3a, Rpl18, Rpn2, Rpusd3, Rras, Rrbp1, Rrm2b, Rrp8, Rsu1, RT1-CE16, RT1-Db1, Rtca, Rtel1, Runx1, Rusc1, Rusf1, Ruvbl1, Rwdd2b, Ryr2, S100a10, S100a4, S1pr1, S1pr2, Safb2, Sall2, Samd9, Saraf, Sardh, Saysd1, Sbf1, Scamp3, Scaper, Scd, Scn4b, Scn9a, Scp2, Scpep1, Scrn1, Scx, Scyl1, Sdc2, Sdcbp2, Sdf2l1, Sdf4, Sdha, Sdsl, Sec16b, Sec24c, Sec61a2, Selenoi, Sema5a, Senp5, Septin11, Septin8, Serinc3, Serinc5, Serpinb6a, Serpine1, Serpinh1, Sertad2, Sestd1, Setd6, Sfi1, Sfpq, Sft2d2, Sfxn3, Sfxn4, Sgf29, Sgsm2, Sh2d4a, Sharpin, Shbg, Shfl, Shisa9, Shld1, Shprh, Shq1, Shtn1, Siae, Sik1, Sike1, Sipa1l3, Sirt5, Six1, Six5, Skic8, Slamf8, Slbp, Slc10a7, Slc12a4, Slc13a3, Slc15a1, Slc15a3, Slc16a1, Slc16a11, Slc16a13, Slc16a2, Slc17a9, Slc1a3, Slc22a15, Slc22a23, Slc24a3, Slc25a12, Slc25a18, Slc25a20, Slc25a22, Slc25a39, Slc25a4, Slc25a42, Slc29a3, Slc2a4, Slc30a3, Slc30a8, Slc31a2, Slc35b1, Slc35b4, Slc37a1, Slc37a3, Slc39a1, Slc39a13, Slc39a3, Slc39a6, Slc39a7, Slc40a1, Slc41a1, Slc46a3, Slc48a1, Slc4a11, Slc4a2, Slc4a3, Slc4a4, Slc50a1, Slc52a2, Slc52a3, Slc5a3, Slc5a6, Slc66a3, Slc7a11, Slc8a1 (PMID 30816183)
- Slc8a2, Slc8b1, Slc9a5, Slc9a6, Slc9a9, Slco3a1, Slfn9, Slfn4, Slfn5, Slit2, Smad3, Smarca4, Smarcc2, Smarcd3, Smc1a, Smco4, Smim10l2a, Smim22, Smpd1, Smpdl3b, Smtn, Smyd3, Smyd4, Snap47, Snap91, Snd1, Snf8, Snhg11, Snorc, Snrnp200, Snrnp70, Sntb2, Sntg1, Snx10, Snx13, Snx27, Soat1, Sod1, Sod2, Sort1, Sp1, Sp110, Sp140, Sp2, Spaca6, Sparc, Spata33, Spatc1, Spats2l, Spg11, Spg7, Spib, Spire1, Spon2, Sprn, Spry1, Sptbn1, Sqle, Srcin1, Srf, Srgap2, Srgn, Srm, Srpk1, Srpk2, Srpra, Srrt, Ss18, Sspn, St14, St6galnac4, Stam, Stat1, Stat2, Stat5b, Stat6, Sting1, Stip1, Stk16, Stk24, Stk39, Stn1, Stpg4, Stra6, Strada, Strbp, Stt3a, Stt3b, Stx1a, Styxl1, Sucla2, Suclg1, Sugp1, Sulf1, Supt20h, Supt5h, Supv3l1, Surf2, Svil, Syne2, Syngr1, Syngr2, Syngr3, Synj1, Synj2, Synpo2, Syt17, Szrd1, Taco1, Taf1d, Taf9b, Tagln2, Tars1, Tars2, Tbc1d10b, Tbc1d31, Tbc1d5, Tbc1d9b, Tbrg1, Tbx18, Tcerg1l, Tcf19, Tcfl5, Tchp, Tcn2, Tcp1, Tcta, Tdrp, Tead4, Tecpr1, Tek, Tep1, Tes, Tex2, Tex261, Tex264, Tfdp2, Tfpi, Tfr2, Tfrc, Tgfb1i1, Tgfb2, Tgfbr3, Tgm2, Tgoln2, Thada, Thap7, Thbd, Thbs3, Themis2 (PMID 30816183)
- Thoc6, Thtpa, Tiam1, Tie1, Timeless, Timm13, Timm22, Tinagl1, Tiparp, Tjap1, Tjp2, Tkt, Tlcd3b, Tll1, Tlr3, Tm9sf4, Tmc4, Slc9d1, Tmco4, Tmed3, Tmem107, Tmem120a, Tmem126b, Tmem140, Tmem14a, Tmem150c, Tmem175, Tmem176a, Tmem181, Tmem184c, Tmem185b, Tmem205, Tmem209, Tmem218, Tmem229a, Slc35d4, Tmem245, Tmem254, Tmem255b, Tmem260, Tmem41a, Tmem45a, Tmem50b, Tmem98, Tmx4, Tnfaip8, Tnfrsf10b, Tnfrsf1a, Tnfrsf1b, Tnfrsf9, Tnfsf12, Tnip1, Tnks, Tnnt2, Tns1, Tomm34, Tomm70, Top1mt, Tor3a, Tpcn2, Tpm2, Tpm4, Tprg1l, Tpsb2, Tradd, Tram1l1, Trap1, Trappc2b, Trim14, Trim16, Trim65, Triobp, Trip10, Trmt44, Tspan17, Tspan2, Tspan7, Tspo, Ttc14, Tubgcp2, Tubgcp5, Tvp23b, Txn1, Txndc9, Txnip, Tyk2, U2surp, Uaca, Uap1l1, Uba5, Uba7, Ubap2, Ubb, Ubc, Ube2o, Ube2t, Ublcp1, Ubr1, Ubr2, Ubr3, Ufsp2, Uggt1, Uggt2, Ugt1a7c, Unc13d, Unc45a, Unc5d, Upp1, Uqcc2, Uqcc3, Uqcrb, Urb1, Urod, Uso1, Usp14, Usp18, Usp25, Usp28, Usp34, Usp40, Usp45, Usp48, Usp54, Usp9x, Utp14a, Utp6, Utrn, Uvrag, Uvssa, Vamp8, Vangl1, Vapb, Vars2, Vasp, Vat1, Vat1l, Vcam1, Vcl, Vegfb, Vgll4, Vhl, Vmp1, Vnn1, Vom2r17, Vom2r34, Vom2r80, Vps13d, Vps33b, Vps35l, Vwa3b, Vwf (PMID 30816183)
- Washc2c, Washc3, Wbp1, Wdr1, Wdr11, Wdr44, Wdr75, Wdr86, Wfdc2, Wfdc6a, Wfs1, Wipi1, Wls, Wnk1, Wnt2, Wnt4, Wnt6, Wwox, Xkr8, Xpa, Xpnpep1, Xpo5, Xrcc4, Xrcc5, Xrcc6, Xrn1, Xylt1, Yae1, Ybx3, Yif1a, Yif1b, Yipf1, Yipf2, Yod1, Ywhah, Zbbx, Zbtb4, Zc3h6, Zc3h7a, Zc3h8, Zcchc4, Zcchc7, Zcchc8, Zdhhc12, Zeb2, Zfand3, Zfand6, Zfhx4, Zfp106, Zfp180, Zfp354c, Zfp365, Zfp36l2, Zfp384, Zfp385a, Zfp385b, Zfp385d, Zfp397, Zfp438, Zfp458, Zfp474, Zfp51, Zfp512, Zfp575, Zfp583, Zfp612, Zfp644, Zfp692, Zfp7, Zfp710, Zfp775, Zfp800, Zfpm1, Zfyve19, Zgpat, Zhx1, Zic1, Zmynd10, Zmynd11, Zmynd8, Znf454, Zpbp2, Zranb2, Zrsr2, Zscan18, Zzef1 (PMID 30816183)
- A2m, Aasdhppt, Abca8a, Abcb1a, Abcd3, Abhd1, Abhd12, Abhd4, Abraxas2, Acad11, Acad8, Acadl, Acbd6, Acot3, Acp6, Actn4, Actr3, Acvr2b, Acyp2, Adamts4, Adamtsl5, Adck1, Adcy4, Adm, Adpgk, Aftph, Aga, Agfg2, Agpat2, Ahcyl1, Ajap1, Ajuba, Akip1, Akr1b1, Akr1c19, Alas1, Aldh1b1, Aldh3a2, Aldh4a1, Alg11, Alg6, Alkbh2, Alkbh7, Als2, Amacr, Angpt2, Ankra2, Ankrd13c, Ankrd16, Ankrd33b, Ankrd37, Ankrd40, Ankrd9, Ano1, Anp32b, Anp32e, Antxr2, Anxa3, Ap1m2, Ap2b1, Ap3s2, Apba3, Apold1, App, Appl2, Araf, Arcn1, Arhgap18, Arhgdig, Arhgef17, Arhgef5, Arl13b, Arl2bp, Arl5a, Armcx3, Dcph1, Arpp19, Arrb2, Arrdc1, Arsi, Arsk, Asah1, Asb13, Asgr1, Asmtl, Atf1, Atg13, Atg7, Atp1b3, Atp5mc1, Atp6ap2, Atp6v1a, Atp6v1b2, Atp6v1c1, Atp6v1g1, Atp6v1h, Atxn3, Axl, B2m, B4galt1, Babam1, Bad, Batf, Bbs7, Bcam, Bcap29, Bcap31, Bcl3, Bcl6b, Bcorl1, Birc3, Bmp1, Bmyc, Borcs6, Bphl, Brd9, Btbd3, Btg2, C10h17orf75, C11h21orf91, C15h14orf93, C18h18orf32, C1galt1c1, C1h11orf98, C1h9orf85, C1qtnf2, C1qtnf6, C20h21orf58, C8h15orf61, C9h2orf69, Ca14, Cab39l, Cacna2d1, Cacnb4, Calu, Capza2, Casp12, Cavin2, Cavin3, Cbfa2t3, Cbr3, Ccdc12, Ccdc125, Ccdc141, Ccdc174, Ccdc22, Ccdc43, Ccdc47, Drc2, Ccdc8 (PMID 34947998)
- Ccdc80, Ccdc91, Ccn2, Ccnjl, Ccnt2, Ccr1, Cct3, Cd151, Cd164, Cd1d1, Cd200, Cd22, Cd276, Cd36l1, Cd40, Cd44, Cd48, Cd59b, Cd74, Cd83, Cd99l2, Cdc26, Cdc5l, Cdh18, Cdkl3, Cdkn2d, Cdr2, Cebpd, Cenpf, Cep70, Cep85, Cers5, Cetn2, Cfap141, Cfap20, Cfap298, Cfap97d2, Cftr, Ch25h, Chml, Chmp4b, Chtop, Cidea, Cirsr, Cited1, Ckmt1, Cldn12, Cldn3, Clec3b, Clk1, Cln5, Cln6, Clspn, Cltc, Cmas, Cmpk1, Cmss1, Cmtm6, Cmtm7, Cnksr2, Cnksr3, Cnnm4, Cntln, Commd1, Cop1, Cope, Copg2, Copz2, Coq10b, Coq7, Cox18, Cox7a2l, Cpeb4, Cpg1, Cpne3, Cpne8, Cpq, Creb5, Crip3, Crispld2, Crlf3, Csgalnact2, Ctdsp1, Ctdspl, Ctsa, Ctsh, Ctsz, Cul1, Cul7, Cwc27, Cwf19l2, Cxcl17, Cyb5b, Cyb5r4, Cybrd1, Cyc1, Cyp2a3, Cyp2j3, Cyp3a9, Cyp46a1, Cyp4v3, Dap, Daxx, Dbnl, Dcxr, Ddah1, Ddx10, Ddx50, Defb10, Dennd6a, Dera, Derl2, Dhx32, Dhx34, Dhx9, Diaph1, Dlat, Dlgap4, Dmkn, Dmrtc1c1, Dmtf1, Dnajb4, Dnajc12, Dnajc9, Dnal4, Dnd1, Dnm2, Doc2a, Dock4, Dok1, Dpp10, Dpp7, Dtnb, Dtymk, Dusp16, Dut, Dynlt3, Ebf2, Ebf3, Ece1, Eci3, Ecpas, Edem1, Edn2, Eef2kmt, Efemp2, Efhd1, Efna4, Egr1, Ehd4 (PMID 34947998)
- Eif5b, Elf4, Elk4, Elp2, Emc1, Emp2, Eno2, Enoph1, Entpd7, Eral1, Erbb2, Ercc6l, Erp44, Esam, Espn, Etfa, Etnk2, Evi2a, Exo5, Ext1, Extl2, Eya3, F3, Tf, F8a1, Faap20, Fam163b, Fam204a, Fam221a, Fam43a, Fars2, Fblim1, Fbxl7, Fbxo3, Fbxo34, Fez2, Fgd6, Fh, Filip1, Fkbp11, Fkbp2, Fkbp4, Fkbp5, Fkbp9, Fndc3c1, Fosl2, Frem2, Frk, Frmd6, Frmd8, Fstl3, Fstl5, Ftsj3, Fxyd6, Fzd10, Fzd7, Gabre, Galnt7, Garre1, Gast, Gcat, Gcsh, Gdap2, Gfpt2, Ggnbp2, Ghdc, Git2, Gja4, Glmp, Glod4, Glrx3, Gmds, Gmnn, Gnb5, Gns, Golga3, Golim4, Got2, Gpcpd1, Gpr50, Gprc5a, Gpt, Gpx8, Grn, Gspt1, Gspt2, Gsta1, Gtf2a2, Gtf2h4, Gtpbp1, Guca1b, Gyg1, H1f6, Hagh, Hapln3, Has1, Haus3, Hbs1l, Hebp2, Hectd2, Heph, Hltf, Hmbs, Hnrnpc, Hnrnph1, Hnrnph2, Hnrnpm, Hook1, Hprt1, Hps5, Hspa4, Hspg2, Htra1, Icam4, Id1, Idh2, Idh3b, Ifi44, Ifit2, Ifitm1, Ifnar2, Ift70a1, Ift80, Igf1, Igsf11, Igtp, Ik, Ikbip, Ikbkg, Il10rb, Il11ra1, Il13ra1, Il13ra2, Il17rd, Il2rg, Imp3, Impact, Inmt, Inppl1, Ints4, Irak1bp1, Isca2, Itgal, Itgb5, Itpka, Itprid2, Iws1, Jkamp, Jph1, Jun, Katnb1 (PMID 34947998)
- Kcna7, Kcns3, Kctd4, Kdm1b, Kidins220, Kif16b, Kifc1, Kin, Klf13, Klhdc8a, Kpna1, Kpna5, Krt90, L2hgdh, Lactb, Lama4, Lamb1, Lamp1, Lancl3, Laptm4a, Laptm4b, Las1l, Lbhd2, Lcat, Lck, Ldlrad4, Letmd1, Lgals3bp, Lgmn, Lilrb2, Limd1, Limk1, Lims1, Lingo2, Lix1l, Lman2, Lmbr1, Lmbrd1, Lnpk, Lrat, Lrch1, Lrrc28, Lrrc43, Lrrc58, Lrrc8b, Lrrk2, Lsm14a, Ltbp3, Lyl1, Lyplal1, Lyz2, Mad2l2, Mafg, Maip1, Malsu1, Maml3, Map3k11, Map3k2, Map7d3, Mapk7, Mbd5, Mblac2, Mcfd2, Mcm2, Mcur1, Mdfic, Mdp1, Mecr, Med30, Mest, Metrnl, Mettl14, Mettl2a, Mettl5, Slc71a2, Mgat1, Mgme1, Mgp, Mical2, Mindy2, Mipol1, Misp3, Mitf, Mkln1, Mmd2, Mmp14, Mmp2, Moap1, Mob1a, Mob4, Mospd1, Mov10, Mpeg1, Mphosph8, Mpp3, Mpp4, Mpst, Mpzl3, Mrap, Mrgpre, Mrnip, Mroh7, Mrpl15, Mrpl16, Mrpl17, Mrpl19, Mrpl24, Mrpl34, Mrpl35, Mrpl40, Mrpl41, Mrps11, Mrps24, Mrps28, Ms4a15, Ms4a6bl1, Msl3l2, Mtarc2, Mterf4, Mtr, Mtrf1, Mtx2, Mvp, Mxra8, Myl12a, Myo19, Myo7a, N4bp3, Naa60, Naaa, Naf1, Naglu, Nap1l2, Nap1l4, Nat8f2, Nat8f5, Nbr1, Ncbp3, Nde1, Ndfip1, Ndst2, Ndufa8, Ndufa9, Ndufaf1, Ndufb4, Ndufb6, Rmp64, Nfatc1, Nfatc2, Nfe2l1 (PMID 34947998)
- Nfe2l2, Nfic, Nfkbie, Nfs1, Nfyb, Ngly1, Niban1, Ninj1, Nipa1, Nipsnap1, Nipsnap2, Nit1, Nit2, Nkain3, Nlk, Nmb, Nmbr, Nmi, Nol10, Nos2, Nosip, Npc1, Npepl1, Nptn, Nqo2, Nr2c1, Nr5a2, Nrbp1, Nrp1, Nsmce4a, Nsrp1, Nsun7, Ntpcr, Nudcd3, Nudt7, Numb, Nup35, Nup85, Nxn, Nxph4, Oaf, Oard1, Oas1i, Oasl2, Obsl1, Oca2, Ophn1, Or1f20, Or2t29, Osgep, Osgepl1, Otud7b, Oxct1, Oxr1, P2rx3, P4ha1, P4hb, Pacsin2, Palm3, Pan3, Pank4, Paqr5, Pard6a, Parm1, Parn, Parp1, Parp3, Parp4, Paxbp1, Paxx, Pbx3, Pbx4, Pcbp3, Pccb, Pcdh11x, Pcdh18, Pcdhb3, Pcp4l1, Pdha1, Pdhb, Pdk2, Pdk3, Pdlim1, Pdlim5, Peds1, Pex1, Pf4, Pgap4, Pgc, Pgd, Pgf, Pggt1b, Pgm2, Pgm3, Pgp, Phf11, Phf8, Phldb3, Phtf1, Pianp, Piezo1, Pigbos1, Pigc, Pigs, Pigv, Pigw, Pik3cb, Pip4p1, Pja1, Pkib, Pla2g3, Pla2g4a, Pla2g7, Plaat3, Plaat5, Plbd1, Plcb3, Plekhb2, Plekhf1, Plekhh1, Plg, Plod2, Plp2, Plscr4, Plxnb3, Pmel, Pmpcb, Pms1, Pnrc2, Pofut2, Pold1, Pold2, Polm, Polr1f, Polr1g, Polr3d, Polr3g, Ppic, Ppp1r2, Ppp3cc, Ppwd1, Prcp, Prdx5, Prkci, Pros1, Prpf3, Prpsap1, Prrc2c, Prrg4, Prrt3 (PMID 34947998)
- Prrx2, Psen2, Pskh1, Psmb8, Psmb9, Psmg1, Pstpip2, Ptafr, Ptar1, Ptbp3, Ptgds, Ptges, Ptgr3, Ptk7, Ptpn2, Ptpn4, Purb, Pxdc1, Pygb, Pyroxd2, Qars1, Qng1, Rab10, Rab1a, Rab20, Rab27a, Rab28, Rab29, Rab34, Rab3gap1, Rab40b, Rab43, Rab4a, Ralgapb, Rap1gap2, Rasa1, Rasl10a, Rb1cc1, Rbak, Retreg1, Rflnb, Rgn, Rgs3, Rgs9, Rheb, Rhoa, Rhpn2, Ribc1, Rig1, Rims2, Rnf128, Rnf13, Rngtt, Rnpepl1, Rock2, Rpap3, Rprd1a, Rprml, Rraga, Rragb, Rrm1, RT1-A, RT1-A1, RT1-CE11, RT1-CE3, RT1-CE7, RT1-DMb, RT1-M3-1, RT1-M5, RT1-N3, RT1-S2, RT1-T24-4, Rtkn, Samd3, Samd4a, Saxo4, Sbf2, Scap, Scara5, Scarb2, Scnm1, Sdc4, Sdhaf2, Sdhc, Sdhd, Sdk2, Sec14l1, Sec23a, Sec24d, Sec62, Sec63, Sema3d, Sema6d, Senp6, Sepsecs, Septin9, Serping1, Setd3, Sgms1, Sgsm1, Sgsm3, Sh3bgr, Sh3glb1, Sh3tc1, Sh3yl1, Shc1, Shisa5, Shisa8, Shroom2, Sidt2, Sigirr, Sipa1, Ska2, Slc12a6, Slc16a3, Slc25a16, Slc25a19, Slc25a24, Slc25a5, Slc26a11, Slc26a6, Slc26a9, Slc27a6, Slc2a9, Slc30a5, Slc30a6, Slc35a2, Slc35c1, Slc35d2, Slc35g1, Slc38a4, Slc39a8, Slc7a10, Slco1a4, Slfn2, Smc6, Smcr8, Smim1, Smoc2, Smpd2, Snap29, Snapin, Snx2, Snx8, Snx9, Socs6, Sp100, Sp8, Spag5, Spats2 (PMID 34947998)
- Spc25, Specc1l, Sphkap, Spice1, Spidr, Spock2, Spsb4, Sptlc1, Sri, Srp19, Srprb, Srpx2, Srxn1, Sstr4, Ssu72, St3gal5, St6galnac6, Stac2, Stag2, Stard4, Stmp1, Stx4, Styxl2, Sub1, Suclg2, Sugt1, Swap70, Syne4, Sypl1, Taf10, Tal1, Tap1, Tax1bp1, Tax1bp3, Tbc1d7, Tbl2, Tbx2, Tbx21, Tc2n, Tceal8, Tcf12, Tcim, Tcp11l1, Tdh, Tec, Tent5a, Thap3, Them4, Thoc7, Thyn1, Timm10b, Timm17a, Timm23, Timp1, Tm9sf1, Tm9sf2, Tmbim1, Tmbim4, Tmbim6, Tmcc3, Tmed1, Tmem106b, Tmem117, Tmem123, Tmem135, Tmem141, Tmem147, Tmem14c, Tmem163, Tmem177, Tmem252, Cdc50a, Tmem35b, Tmem37, Tmem47, Tmem50a, Tmem60, Tmem69, Tmem87b, Tmem97, Tmod3, Tmpo, Tnfrsf26, Tnks2, Tom1, Tp53inp1, Tpgs2, Tpp2, Tprkb, Trabd2b, Traf1, Tram1, Trappc14, Trappc8, Trim44, Trim47, Trim5, Trim63, Trip11, Trip6, Trmt13, Trmt2a, Trpm2, Trpm3, Trpt1, Tsen15, Tsnax, Tspan31, Tspan4, Tspan6, Tstd2, Ttc41, Ttc9c, Tubg2, Tubgcp4, Twist1, Txndc17, Txndc5, Txnl1, Txnl4b, Tyw1, Uba3, Ube2q1, Ube2q2, Ubfd1, Ubl3, Ubqln4, Ubxn1, Ubxn2a, Ufl1, Unc80, Unc93b1, Ung, Uprt, Uqcrq, Usb1, Usp1, Usp13, Usp46, Uxt, Vac14, Vamp5, Vasn, Vegfc, Vom1r34, Vom2r37, Vom2r73, Vpreb1b, Vps35, Vps36 (PMID 34947998)
- Vps4b, Vrk1, Vsig1, Vstm4, Vwc2l, Wars1, Wbp4, Wdr24, Wdr62, Wdr72, Wdr77, Wee1, Wfdc1, Wfdc10a, Whr1, Wipf1, Wnt9a, Wwtr1, Xiap, Yes1, Yipf6, Yme1l1, Zbtb7a, Zbtb7c, Zc3h12a, Zc3h15, Zc3hav1, Zcchc10, Zfp110, Zfp24, Zfp3, Zfp322a, Zfp329, Zfp367, Zfp483, Zfp503, Zfp516, Zfp563, Zfp709, Zfpl1, Zfyve16, Zmpste24, Zmym5, Zfp143, Zng1a, Zrsr2-ps1, Zup1 (PMID 34947998)
- Abcc1, Abcg1, Abhd5, Abhd8, Abtb2, Acaa1a, Acap2, Acp5, Acsl5, Actn3, Acvr1b, Acy3, Adam19, Adamts9, Adamtsl4, Coq8a, Adcy9, Adgrg1, Adgrg6, Adh1c, Adrb2, Ahcy, Akap1, Akap8l, Akap9, Aldh1l1, Aldh6a1, Aldoc, Amotl2, Ankhd1, Ankrd17, Ankrd28, Ankrd44, Anxa7, Aox1, Apbb3, Apcdd1, Apoc4, Apol9a, Arfgap3, Arfgef1, Arfgef2, Arfip2, Arhgap36, Arhgap8, Arhgef19, Arhgef3, Arid1a, Arid5b, Arln, Bmal1, Arrdc4, Arsl, Arsg, Atg16l1, Atoh8, Atp5f1d, Atp5mc3, Atp5mk, Atp5pb, Atp6ap1l, Atp6v1c2, Atrip, Avpi1, Baz2b, Bbs2, Bet1l, Bex3, Bex4, Bhmt, Bicra, Birc2, Bltp2, Bmp2, Bmpr2, Bola2, Brwd1, Btbd7, C13h1orf116, Camp, Ca5a, Cbfa2t2, Cblb, Ccdc61, Ccpg1, Cd24, Cd9, Cdc37l1, Cdc42bpb, Cecr2, Cep250, Cep85l, Cept1, Ces2a, Cfap418, Cflar, Cgrrf1, Chchd6, Chd9, Chmp4c, Chrd, Ciapin1, Cic, Cish, Clcn6, Clint1, Clpx, Cnot1, Commd4, Coro6, Cotl1, Cox5b, Cox6a1, Cox6b1, Cox7a2, Cplx2, Cpt2, Cramp1, Crat, Crebbp, Crebrf, Cry1, Cst7, Ctdsp2, Ctnnal1, Ctnnbip1, Cux2, Cxcl1, Cyp26a1, Cyp26b1, Cyp27a1, Cyp2a1, Cyp2b1, Cyp2d3, Cyp2e1, Cyp2j10, Cyp3a18, Cyp4a1, Cyp4f39, Cyp4f4, Cystm1, Dab2ip, Dact2, Dcaf11, Dchs1, Ddx39b, Defa5, Depp1, Dgcr6, Dhodh (PMID 32145629)
- Dhtkd1, Dock5, Dop1b, Dync1h1, Dyrk2, Ech1, Echdc1, Eci2, Eef1akmt4, Efnb2, Ei24, Eif3k, Eif4b, Eif4ebp3, Eif4g3, Ell, Emc6, Enpep, Enpp3, Epb41l4a, Epop, Erbin, Erg28, Erlin2, Esm1, Fads6, Otulinl, Fam117b, Fam135a, Fam162a, Fam168a, Fam193b, Gask1a, Spata31f1, Fam53a, Fam76b, Fastkd1, Fastkd2, Fau, Faxdc2, Fbxo10, Fchsd2, Fhip2a, Fhod1, Fkbp10, Fkbpl, Flvcr2, Folr1, Foxo3, Foxp1, Fra10ac1, Ftl1, Ftl1l1, Ftl1l5, Ftl1l7, Ftl1-ps14, Furin, Fus, G6pd, Gaa, Gabarapl1, Ganc, Gar1, Gbp5, Gde1, Ggt1, Gigyf1, Gipc2, Bicral, Glyatl1, Glyatl2, Gmfg, Gng14, Gnl2, Gnmt, Gpatch4, Gpatch8, Gpm6a, Gpnmb, Adgra3, Adgrv1, Gprc5c, Gpx4, Grb7, Gsta6, Gstk1, Gstt3, Gys1, H6pd, Hamp, Hectd1, Hectd4, Helz2, Hexb, Hibadh, Higd1a, Hip1r, Hist2h2aa2, Hmcn2, Hmox1, Hpd, Hs6st1, Hsd3b7, Huwe1, Hyou1, Ice1, Cilk1, Ifi47, Ifitm2, Ifitm3, Ift57, Igf2bp2, Igfbp3, Igsf9, Il17re, Il1r2, Il1rn, Il3ra, Il6r, Ints1, Ip6k2, Irf2bp2, Irs2, Iscu, Isg20, Isoc2b, Ivns1abp, Kat6b, Kcne3, Kdm6b, Kif21a, Klf15, Klhl9, Kmt2b, Kmt2e, Krt23, Krtcap3, Lama5, Lancl1, Larp1b, Lcn2, Lgals9, Lin37, Lmo4, Lmo7, Lpin1, Lrrc59, Lrrc8a, Luzp1, Ly49si1 (PMID 32145629)
- Ly6e, Lzts2, Macf1, Madd, Map3k6, Map4k4, Marchf6, Mbtd1, Mdn1, Med15, Med25, Mff, Mga, Mgst2, Mia2, Mia3, Micall1, Micu3, Mideas, Mknk2, Mllt6, Mmp9, Mocos, Mreg, Mrm3, Mroh1, Ms4a3, Ms4a4a, Msln, Mss51, Mtarc1, Mtfp1, Mthfd1, Muc20, Mybbp1a, Myc, Mycbp2, Nav2, Nbl1, Ncapd2, Ncdn, Ncor1, Ncor2, Ndufa11, Ndufa5, Ndufaf4, Ndufb5, Ndufb7, Ndufb8, Ndufb9, Ndufs7, Ndufv1, Nfix, Ngdn, Nhsl3, Nipal1, Nipal2, Nnat, Nob1, Notch1, Np4, Npdc1, Npr2, Npy, Nqo1, Nuak2, Nudt4, Oat, Ola1, Orm1, P2ry2, Pacsin3, Pbld1, Pcf11, Pcm1, Pcmtd2, Pcyox1, Pdcd4, Pdlim7, Pdpk1, Pdxk, Pdzd8, Peak1, Pex16, Pglyrp1, Pgpep1, Pgrmc1, Phaf1, Phlpp1, Phrf1, Phtf2, Pink1, Pinx1, Pipox, Pirb, Pkdcc, Pla2g15, Pla2g2a, Plaur, Plcd3, Plk2, Plxnd1, Pnn, Poc1a, Polg2, Polr1c, Ppan, Plpp3, Ppcs, Ppif, Ppp1r14a, Ppp1r3g, Ppp2ca, Pptc7, Prdm2, Prickle3, Prodh1, Plpbp, Prph, Prr12, Psmd14, Psmd9, Ptgr1, Qdpr, Qsox1, Rab11fip2, Rab3d, Rabac1, Rasd1, Rbl2, Rbm33, Rbms1, Rcor1, Reep2, Renbp, Rere, Retn, Retsat, Rev3l, Rfx7, RGD1560225, Rgs10, Rhobtb3, Rorc, Ros1, Rpl18a, Rpl36, Rpl37, Rpl37a, Rpl38 (PMID 32145629)
- Rprd2, Rps14, Rps15, Rps20-ps11, Rps27, Rps28, Rps4x-ps13, Rps6, Rps9, Rrp12, RT1-A2, RT1-CE5, Rtp3, Rusc2, Rxra, Samm50, Sat1, Sec16a, Sel1l, Selenbp1, Selenos, Sema4g, Serinc2, Serpina3c, Serpina5, Serpinb1a, Sesn2, Sesn3, Setd1b, Setd7, Sf3a2, Sgcb, Sh3bp5, Shroom3, Siglecf, Sik3, Simc1, Sirt3, Slc20a1, Slc22a21, Slc25a10, Slc25a15, Slc25a25, Slc25a28, Slc27a1, Slc27a2, Slc35f5, Slc36a2, Slc39a4, Slc44a3, Slco1a1, Slco2a1, Smoc1, Smpdl3a, Smpx, Snrk, Snrpn, Snx29, Snx30, Sorbs3, Sos1, Spag9, Spen, Spring1, Spsb3, Sptan1, Sptbn2, Sqor, Srrm2, Srsf5, Dennd2b, St6gal1, Stab1, Stab2, Stap2, Steap2, Sulf2, Sult1c3, Suox, Susd6, Syde2, Syne1, Taf1c, Tanc1, Tango2, Tbc1d17, Tcirg1, Tef, Tet2, Tex36, Tgm1, Thrap3, Timm9, Tlr5, Tlr8, Tm6sf2, Tmem131, Tmem131l, Tmem176b, Tmem248, Tmem41b, Tmsb10, Tmt1a, Tnfaip3, Tnrc18, Tnrc6a, Tnrc6c, Tns2, Tns3, Tob1, Tomm7, Tp53i13, Tppp3, Trak1, Trex1, Trim25, Trim8, Tspan12, Tspan18, Tsx, Ttc3, Tubg1, Twnk, Txndc11, Ubap2l, Ubash3b, Ube2g2, Ube3b, Ube4b, Ubr4, Ugdh, Ugp2, Bltp3b, Upf2, Upk1a, Upp2, Uqcrh, Usp11, Usp2, Vamp1, Vsig10, Vwa8, Wdfy2, Wdfy3, Wdr12, Wdr90, Wsb1, Xbp1, Xpc, Xpr1 (PMID 32145629)
- Xylb, Zbtb38, Zbtb43, Zbtb48, Zc3h13, Tut4, Zcchc2, Zdhhc23, Zfand2a, Zbtb35, Zfp142, Zfp236, Zfp251, Zfp275, Zfp318, Zfp36, Zfp394, Zfp467, Zfp496, Zfp512b, Zfp609, Zmiz1, Zswim7 (PMID 32145629)

Compound: bisphenol A (MeSH C006780)
